Caption: Proposed LNM (1) biosynthetic pathway featuring LnmKLM-catalyzed β-alkylation of the LnmJ PKS module-8 ACP-tethered intermediate in the S. atroolivaceus S-140 wild-type strain (path a) and processive elongation of polyketide intermediates tethered to the LnmJ PKS module-5 and module-8 ACPs as evidenced by accumulation of LNM K-1 (2), K-2 (3), K-3 (4), K-1′ (5), K-2′ (6), and K-3′ (7) in the S. atroolivaceus S-140 mutant strains SB3029 (i.e., ΔlnmK), SB3030 (i.e., ΔlnmL), and SB3031 (i.e., ΔlnmM) (paths b and c).
Paper: Characterization of the lnmKLM Genes Unveiling Key Intermediates for β-Alkylation in Leinamycin Biosynthesis. Yong Huang, et al. Org Lett. ;13(3):498-501. PMC3074603, F1
Pathway figure: Proposed LNM (1) biosynthetic pathway featuring LnmKLM-catalyzed Beta-alkylation of the LnmJ PKS module-8 ACP-tethered intermediate in the S
